Reaction: (9Z)-octadecenoate (MNXM1364393) + 1-monoacylglycerol (16:0) (MNXM147358) = 1,2-Diacyl-sn-glycerol (1-hexadecanoyl,2-(11Z)-octadecenoyl, 16:0/18:1(11Z)) (MNXM145578) + H2O (WATER)
Not balanced or not checked.
Compounds:
- (9Z)-octadecenoate (MNXM1364393; chebi:30823), C18H33O2, charge -1, SMILES CCCCCCCC/C=C\CCCCCCCC(=O)[O-]
- 1-monoacylglycerol (16:0) (MNXM147358; biggM:mag160)
- 1,2-Diacyl-sn-glycerol (1-hexadecanoyl,2-(11Z)-octadecenoyl, 16:0/18:1(11Z)) (MNXM145578; biggM:12dgr16018111Z)
- H2O (WATER; mnx:WATER), H2O, charge 0, SMILES [H]O[H]

The same reaction in each source database:
- BiGG: H+ + Octadecenoate (n-C18:1) + 1-monoacylglycerol (16:0) = H2O H2O + 1,2-Diacyl-sn-glycerol (1-hexadecanoyl,2-(11Z)-octadecenoyl, 16:0/18:1(11Z))

Names: 1,2-diacyl-sn-glycerol acylhydrolase (16:0/18:1(11Z))

Source identifiers: BiGG DAGAH16018111Z
MetaNetX MNXR97083
